Selenocysteine metabolism (SEED subsystem)

Functional roles, each with the reactions it catalyses.

Selenide,water dikinase (EC 2.7.9.3)
  Phosphate + AMP + 2 H+ + Selenophosphate => H2O + ATP + Selenide (rxn02569)
Seryl-tRNA synthetase (EC 6.1.1.11)
  (nothing) <=> Protein biosynthesis (rxn13782)

Class: Protein Metabolism > Selenoproteins